3-(Methylthio)propanoyl-CoA
KEGG compound C20870
Also called: 3-(Methylsulfanyl)propanoyl-CoA

Properties
* Formula: C25H42N7O17P3S2
* Exact mass: 869.1291
* Mol weight: 869.69

Reactions
* ATP + 3-(Methylthio)propanoate + CoA <=> AMP + Diphosphate + 3-(Methylthio)propanoyl-CoA (R10820, EC 6.2.1.44)
* 3-(Methylthio)propanoyl-CoA + Acceptor <=> 3-(Methylthio)acryloyl-CoA + Reduced acceptor (R11130, EC 1.3.99.41)

Pathways
* Sulfur metabolism (map00920)
* Metabolic pathways (map01100)
* Microbial metabolism in diverse environments (map01120)

Modules
* Dimethylsulfoniopropionate (DMSP) degradation, demethylation pathway, DMSP => methanethiol (M00990)

Cross-references
* PubChem: 254741336
* PDB-CCD: 1HE[PDBj]
